Pathway figure: Tamoxifen resistance: The role of BCAR1 and BCAR3 in breast cancer cell signaling
Paper: Deciphering the Role of BCAR3 in Cancer Progression: Gene Regulation, Signal Transduction, and Therapeutic Implications. Dong Oh Moon, et al. Cancers (Basel). 2024 May;16(9). PMC11083344, F3
Automatic matches of the figure's words to Homo sapiens gene names (unchecked): SRC, AKT1, AKT2, AKT3, BCAR1, BCAR3, ESR1, ERAL1, MAPK3, MAPK1, CCND1, CCND2, CCND3

Caption: Mechanisms of tamoxifen resistance: The role of BCAR1 and BCAR3 in breast cancer cell signaling. This diagram delineates the complex interplay between estrogen-mediated signaling and the induction of anti-estrogen resistance by BCAR1 and BCAR3 pathways in breast cancer. Under normal circumstances, estrogen binds to the estrogen receptor alpha (ERα), facilitating receptor dimerization and subsequent interaction with coactivators to initiate transcription of genes that drive cell proliferation. Tamoxifen interferes with this pathway by inhibiting ERα, thereby hindering the gene transcription necessary for cell proliferation. Despite the presence of tamoxifen, the proteins BCAR1 and BCAR3 circumvent this blockade by activating alternative signaling cascades involving c-Src, AKT, and ERK1/2, as well as modulating cyclin D levels. This results in the phosphorylation of ERα, which can then proceed to bind estrogen response elements (EREs) and promote gene transcription that leads to cell proliferation. The schematic underscores the resilience of breast cancer cells in the face of anti-estrogen therapies and highlights the critical roles of BCAR3 in fostering this resistance. Cartoon in Figure 3 was created with https://BioRender.com and accessed on 4 February 2024
